Organism: Homo sapiens

Steps (the source gives no order):

Step 1: POU5F1 (OCT4), SOX2, NANOG bind the DKK1 promoter
Inputs: SOX2 + POU5F1 + NANOG + DKK1 gene
Outputs: OCT4:SOX2:NANOG:DKK1 gene
Compartment: nucleoplasm
The DKK1 gene is bound by POU5F1 (OCT4) (Boyer et al. 2005, Jin et al. 2007, Jung et al. 2010), SOX2 (Lister et al. 2009), and NANOG (Boyer et al. 2005, Lister et al. 2009) in embryonic stem cells and POU5F1 (Babaie et al. 2007, Kunarso et al. 2010) represses expression. In mesenchymal stem cells, however, SOX2 appears to activate DKK1 expression (Park et al. 2012). DKK1 is a soluble inhibitor of Wnt signaling that binds the LRP5 receptor (reviewed in Pinzone et al. 2009). As inferred from mouse, DKK1 induces differentiation to neuroectoderm (Kong and Zhang 2009).
Where:
  OCT4:SOX2:NANOG:DKK1 gene = complex of SOX2, POU5F1, NANOG, DKK1 gene
PMID: 20526341, 19829295, 18687985, 16153702, 17068183, 17567999, 19057969, 20505756, 22015605
Follows, from another pathway: Translation of OCT4 mRNA; Expression of SOX2; Expression of NANOG

Step 2: POU5F1 (OCT4), NANOG bind the CDX2 promoter
Inputs: SOX2 + CDX2 gene + POU5F1 + NANOG
Outputs: OCT4:SOX2:NANOG:CDX2 gene
Compartment: nucleoplasm
The CDX2 gene is bound by POU5F1 (OCT4) (Boyer et al. 2005, Lister et al. 2009), SOX2 (Lister et al. 2009) and NANOG ( Boyer et al. 2005, Lister et al. 2009) and POU5F1 repress expression of CDX2 (Babaie et al. 2007). CDX2 and T (Brachyury) mediate the differentiation of stem cells induced by BMP (Bernardo et al. 2011).
Where:
  OCT4:SOX2:NANOG:CDX2 gene = complex of SOX2, CDX2 gene, POU5F1, NANOG
PMID: 21816365, 19829295, 16153702, 17068183
Follows, from another pathway: Translation of OCT4 mRNA; Expression of NANOG

Step 3: POU5F1 (OCT4), SOX2, NANOG bind the TSC22D1 promoter
Inputs: SOX2 + POU5F1 + NANOG + TSC22D1 gene
Outputs: OCT4:SOX2:NANOG:TSC22D1 gene
Compartment: nucleoplasm
POU5F1 (OCT4), SOX2, and NANOG bind the promoter of the TSC22D1 gene (Boyer et al. 2005, Lister et al. 2009) and POU5F1 (Babaie et al. 2007, Greber et al. 2007, Kunarso et al. 2010), SOX2 (Greber et al. 2007), and NANOG (Greber et al. 2007) repress expression. TSC22D1 promotes TGFbeta-mediated cardiac myofibroblast differentiation (Yan et al. 2011), regulates hematopoietic cell proliferation (inferred from mouse in Yu et al. 2009), and associates with Smad4 to induce erythroid cell differentiation (inferred from mouse in Choi et al. 2005).
Where:
  OCT4:SOX2:NANOG:TSC22D1 gene = complex of SOX2, POU5F1, NANOG, TSC22D1 gene
PMID: 20526341, 17506876, 21791611, 16153702, 17068183, 15881652, 19329776
Follows, from another pathway: Translation of OCT4 mRNA; Expression of SOX2; Expression of NANOG

Step 4: POU5F1 (OCT4), SOX2, NANOG bind the HHEX promoter
Inputs: HHEX gene + SOX2 + POU5F1 + NANOG
Outputs: OCT4:SOX2:NANOG:HHEX gene
Compartment: nucleoplasm
The HHEX gene is bound by POU5F1 (OCT4) (Boyer et al. 2005), SOX2 (Boyer et al. 2005), and NANOG (Boyer et al. 2005, Lister et al. 2009) and POU5F1 represses expression (Babaie et al. 2007, Kunarso et al. 2010). POU5F1, SOX2, and NANOG bind adjacently (Boyer et al. 2005) therefore POU5F1 and SOX2 may heterodimerize. As inferred from mouse, HHEX is required for hepatic differentiation (Hunter et al. 2007), hematopoiesis (Jayaraman et al. 2000), and endodermal tissues for forebrain and thyroid (Martinez Barbera et al. 2000).
Where:
  OCT4:SOX2:NANOG:HHEX gene = complex of HHEX gene, SOX2, POU5F1, NANOG
PMID: 20526341, 19829295, 11077116, 17580084, 16153702, 17068183, 10804184
Follows, from another pathway: Translation of OCT4 mRNA; Expression of SOX2; Expression of NANOG

Step 5: POU5F1 (OCT4), SOX2, NANOG bind the EOMES promoter
Inputs: SOX2 + POU5F1 + NANOG + EOMES gene
Outputs: OCT4:SOX2:NANOG:EOMES gene
Compartment: nucleoplasm
The EOMES gene is bound by POU5F1 (OCT4) (Boyer et al. 2005, Jin et al. 2007, Jung et al. 2010), SOX2 (Boyer et al. 2005), and NANOG (Boyer et al. 2005, Lister et al. 2009) in embryonic stem cells. POU5F1 (Babaie et al. 2007, Kunarso et al. 2010) and SOX2 (Teo et al. 2011) repress expression, however NANOG enhances expression (Teo et al. 2011). As inferred from mouse, EOMES is required for differentiation of mesoderm (Russ et al. 2000) and directly activates Mesp1, a regulator of cardiovascular differentiation (van den Ameele et al. 2012).
Where:
  OCT4:SOX2:NANOG:EOMES gene = complex of SOX2, POU5F1, NANOG, EOMES gene
PMID: 20526341, 22402664, 21245162, 19829295, 16153702, 17068183, 10716450, 20505756
Follows, from another pathway: Translation of OCT4 mRNA; Expression of SOX2; Expression of NANOG

Step 6: POU5F1 (OCT4), SOX2, NANOG bind the GSC promoter
Inputs: SOX2 + POU5F1 + NANOG + GSC gene
Outputs: OCT4:SOX2:NANOG:GSC gene
Compartment: nucleoplasm
POU5F1 (OCT4), SOX2, and NANOG bind the promoter of the GSC gene (Boyer et al. 2005, Lister et al. 2009) and POU5F1 represses expression (Babaie et al. 2007, Kunarso et al. 2010). GSC represses EVX1 and is required for formation of anterior streak-like progeny in response to Activin (Kalisz et al. 2012). As inferred from mouse, GSC is required for craniofacial development and rib development (Rivera-Perez et al. 1995).
Where:
  OCT4:SOX2:NANOG:GSC gene = complex of SOX2, POU5F1, NANOG, GSC gene
PMID: 20526341, 19829295, 7555726, 22178155, 16153702, 17068183, 20505756
Follows, from another pathway: Translation of OCT4 mRNA; Expression of SOX2; Expression of NANOG

Step 7: POU5F1 (OCT4), NANOG bind the GATA6 promoter
Inputs: POU5F1 + NANOG + GATA6 gene
Outputs: OCT4:NANOG:GATA6 gene
Compartment: nucleoplasm
POU5F1 (OCT4) (Boyer et al. 2005) and NANOG (Boyer et al. 2005, Lister et al. 2009) bind the promoter of the GATA6 gene and POU5F1 represses expression (Babaie et al. 2007, Greber et al. 2007, Kunarso et al. 2010). As inferred from mouse GATA6 is required for endoderm differentiatiation where it directly activates Bmp2 expression (Wang et al. 2011, Rong et al. 2012).
Where:
  OCT4:NANOG:GATA6 gene = complex of POU5F1, NANOG, GATA6 gene
PMID: 20526341, 19829295, 20925113, 17506876, 22855527, 16153702, 17068183
Follows, from another pathway: Translation of OCT4 mRNA; Expression of NANOG

Participating genes (10): CDX2, DKK1, EOMES, GATA6, GSC, HHEX, NANOG, POU5F1, SOX2, TSC22D1

Pathway: POU5F1 (OCT4), SOX2, NANOG repress genes related to differentiation
Reactome R-HSA-2892245

Part of: Transcriptional regulation of pluripotent stem cells

POU5F1 (OCT4), SOX2, and NANOG bind elements in the promoters of target genes. The target genes of each transcription factor overlap extensively: POU5F1, SOX2, and NANOG co-occupy at least 353 genes (Boyer et al. 2005). About half of POU5F1 targets also bind SOX2 and about 90% of these also bind NANOG (Boyer et al. 2005). Upon binding the transcription factors activate expression of one subset of target genes in the core transcriptional network of pluripotent stem cells and repress another subset (Kim et al. 2006, Matoba et al. 2006, Player et al. 2006, Assou et al. 2007, Babaie et al. 2007, Chavez et al. 2009, Jung et al. 2010). The target genes listed in this module are the repressed genes. Caution must be used when making inferences about human stem cells from mouse stem cells because of significant differences between the two species (Ginis et al. 2004).
PMID: 17204602, 17183653, 15110706, 16819296, 16846370, 16153702, 17068183, 19604364, 20505756